U4atac small nuclear ribonucleoprotein complex
Organism: Homo sapiens
Complex Portal accession: CPX-26495
Also called: U4atac snRNP complex
Assembly: Heteroundecamer

Minor spliceosome building block. The minor spliceosome catalyses the removal of an atypical (U12) class of eukaryotic precursor-mRNA (pre-mRNA) introns and is thought to excise approximately 1 in 300 introns in human pre-mRNA. U12 introns constitute roughly 0.5% of all introns, and are recognizable by their non-consensus AT-AC termini as well as a high degree of conservation at the 5' splice site. U12-dependent introns are thought to be evolutionarily ancient but absent in many species including model organisms such as Caenorhabditis elegans and Saccharomyces cerevisiae. The minor spliceosome contains several specific low-abundance snRNPs, including U11, U12, U4atac (this complex), U6atac and the common U5 snRNP also present in the major spliceosome. U12-type intron containing genes are mainly related to information processing functions, including DNA replication and repair, transcription, RNA processing, and translation, but can also be found in genes related to cytoskeletal organization, vesicular transport, and voltage-gated ion channel activity.

Properties: U4atac snRNA differs from U4 snRNA at the primary sequence level, but is organized into functionally similar domains and acts as a functional analogue of U4 snRNA in U4atac snRNPs. The U4atac snRNP hetero-heptameric core domain is composed of a common set of Sm proteins which bind as a ring around a single-stranded sequence of the 3' end of U4atac snRNA forming an asymmetric structure.

Gene Ontology: mRNA splicing, via spliceosome (GO:0000398); U4atac snRNP (GO:0005690); spliceosomal complex (GO:0005681)

Components:
1. PRPF4 (U4/U6 small nuclear ribonucleoprotein Prp4, UniProt O43172), 1 copy
2. PRPF3 (U4/U6 small nuclear ribonucleoprotein Prp3, UniProt O43395), 1 copy
3. SNRPB (Small nuclear ribonucleoprotein-associated proteins B and B', UniProt P14678), 1 copy
4. SNU13 (NHP2-like protein 1, UniProt P55769), 1 copy
5. SNRPE (Small nuclear ribonucleoprotein E, UniProt P62304), 1 copy
6. SNRPF (Small nuclear ribonucleoprotein F, UniProt P62306), 1 copy
7. SNRPG (Small nuclear ribonucleoprotein G, UniProt P62308), 1 copy
8. SNRPD1 (Small nuclear ribonucleoprotein Sm D1, UniProt P62314), 1 copy
9. SNRPD2 (Small nuclear ribonucleoprotein Sm D2, UniProt P62316), 1 copy
10. SNRPD3 (Small nuclear ribonucleoprotein Sm D3, UniProt P62318), 1 copy
11. RNA URS000075ADBA_9606, 1 copy

Reactome: R-HSA-77465
Evidence: biological system reconstruction evidence based on inference from background scientific knowledge used in manual assertion (ECO:0005547)
References: PMID 10545122, PMID 17412961, PMID 12409455, PMID 32518066